Dibucaine Drug Metabolism Pathway (SMP0145325)

Organism: Homo sapiens
Category: Metabolic

Compounds and other labels in the diagram:
Dibucaine